ModelSEED biochemistry: EC 1.8.99

19 reactions.

R05402 (rxn03702): 2 GSH + Tetrachlorohydroquinone <=> H+ + Cl- + Oxidized glutathione + 2,3,6-Trichlorohydroquinone. EC 1.8.99.-, 2.5.1.-; KEGG R05402; MetaCyc TECH1REDHAL-RXN; Rhea 56828, 56829, 56830, 56831
unnamed reaction (rxn45545): H2S + Glutathione amide + Acceptor <=> GASSH + Donor-H2. EC 1.8.99.-; MetaCyc RXN-6703; not balanced as written (CPDFORMERROR)
hydrogen-sulfide:acceptor oxidoreductase (rxn05904): 3 H2O + H2S + A <=> Sulfite + AH2. EC 1.8.99.1; KEGG R00861; also called Hydrogen-sulfide:(acceptor) oxidoreductase; not balanced as written (MI:H:-6/N:-1/R:-1)
Hydrogen-selenide:(acceptor) oxidoreductase (rxn06419): H2O + Selenide + A <=> Selenite + AH2. EC 1.8.99.1; not balanced as written (MI:H:-3/N:-1/O:2/R:-1|CI:-1)
Hydrogen-selenide:(acceptor) oxidoreductase (rxn11986): 3 H2O + Selenide + 3 A <=> 2 H+ + Selenite + 3 AH2. EC 1.8.99.1; KEGG R03597; not balanced as written (MI:H:-5/N:-3/R:-3|CI:1)
RXN-11922.c (rxn22233): 3 H2O + DsrC-persulfides <=> Sulfite + DsrC-sulfur-carrier-proteins. EC 1.8.99.1; MetaCyc RXN-11922; not balanced as written (CPDFORMERROR)
RXN-11944.c (rxn22254): 3 H2O + DsrC-persulfides <=> 7 H+ + Sulfite + DsrC-disulfide-form. EC 1.8.99.1; MetaCyc RXN-11944; not balanced as written (CI:6)
assimilatory sulfite reductase (rxn27267): 3 H2O + H2S + Acceptor <=> 6 H+ + Sulfite + Donor-H2. EC 1.8.99.1; MetaCyc SULFITE-REDUCTASE-RXN; also called assimilatory-type sulfite reductase; hydrogen-sulfide:(acceptor) oxidoreductase; hydrogen-sulfide:acceptor oxidoreductase; sulfite reductase; not balanced as written (CPDFORMERROR)
AMP,sulfite:(acceptor) oxidoreductase (rxn03371): AMP + H+ + Cytochrome c3+ + Selenite <=> Cytochrome c2+ + Adenylylselenate. EC 1.8.99.2; not balanced as written (CI:1)
AMP,sulfite:acceptor oxidoreductase (adenosine-5'-phosphosulfate-forming) (rxn05903): AMP + Sulfite + A <=> APS + AH2. EC 1.8.99.2; KEGG R00860; not balanced as written (MI:H:-1/N:-1/R:-1|CI:1)
AMP,sulfite:acceptor oxidoreductase (adenosine-5'-phosphosulfate-forming) (rxn11934): APS + FADH2 => FAD + AMP + H+ + Sulfite. EC 1.8.99.2; KEGG R08553; also called (adenosine-5'-phosphosulfate-forming); AMP,sulfite:(FAD) oxidoreductase; AMP,sulfite:acceptor oxidoreductase
AMP,sulfite:(acceptor) oxidoreductase (rxn13994): AMP + 2 H+ + 2 Cytochrome c3+ + Selenite <=> 2 Cytochrome c2+ + Adenylylselenate. EC 1.8.99.2; KEGG R04927
adenylyl-sulfate reductase (rxn19074): AMP + 2 H+ + Sulfite + Acceptor <=> APS + Donor-H2. EC 1.8.99.2; MetaCyc ADENYLYLSULFATE-REDUCTASE-RXN; also called AMP, sulfite:(acceptor) oxidoreductase (adenosine-5'-phosphosulfate-forming); AMP,sulfite:acceptor oxidoreductase (adenosine-5'-phosphosulfate-forming); APS reductase; APS-reductase; not balanced as written (CPDFORMERROR)
Adenylylsulfate reductase (rxn27687): AMP + Sulfite + Acceptor <=> APS + Donor-H2. EC 1.8.99.2; MetaCyc ADENYLYLSULFATE-REDUCTASE-RXN; also called AMP, sulfite:(acceptor) oxidoreductase (adenosine-5'-phosphosulfate-forming); AMP,sulfite:acceptor oxidoreductase (adenosine-5'-phosphosulfate-forming); APS reductase; APS-reductase; not balanced as written (CPDFORMERROR); obsolete duplicate of rxn19074, rxn38025
ADENYLYLSULFATE-REDUCTASE-RXN.n (rxn38025): AMP + Sulfite + Acceptor <=> APS + Donor-H2. EC 1.8.99.2; MetaCyc ADENYLYLSULFATE-REDUCTASE-RXN; also called AMP, sulfite:(acceptor) oxidoreductase (adenosine-5'-phosphosulfate-forming); AMP,sulfite:acceptor oxidoreductase (adenosine-5'-phosphosulfate-forming); APS reductase; APS-reductase; not balanced as written (CPDFORMERROR); obsolete duplicate of rxn19074, rxn27687
Trithionate: (acceptor) oxidoreductase (rxn05802): 3 H2O + Trithionate + A <=> 3 Sulfite + AH2. EC 1.8.99.3; KEGG R00295; not balanced as written (MI:H:-3/N:-1/R:-1|CI:-1)
R08035 (rxn07825): 2,4,6-Triaminotoluene => 2,4-Diamino-6-hydroxylaminotoluene. EC 1.8.99.3; KEGG R08035; not balanced as written (MI:O:-1)
bisulfite reductase (rxn19910): 3 H2O + Trithionate + Acceptor <=> 3 Sulfite + Donor-H2. EC 1.8.99.3; MetaCyc HYDROGENSULFITE-REDUCTASE-RXN; also called desulfofuscidin; desulforubidin; desulfoviridin; dissimilatory sulfite reductase; not balanced as written (CPDFORMERROR)
unnamed reaction (rxn42653): 3 H2O + 3 Acceptor + DsrC-persulfides <=> 2 H+ + Sulfite + 3 Donor-H2 + DsrC-disulfide-form. EC 1.8.99.5; MetaCyc RXN-11944; not balanced as written (CPDFORMERROR)